Organism: Lactococcus lactis subsp. lactis (strain IL1403) (Streptococcus lactis)

Member: Lipoprotein signal peptidase, gene lspA (LL0997), UniProt Q9CGU5, EC 3.4.23.36
  Release of signal peptides from bacterial membrane prolipoproteins. Hydrolyzes -Xaa-Yaa-Zaa-|-(S,diacylglyceryl)Cys-, in which Xaa is hydrophobic (preferably Leu), and Yaa (Ala or Ser) and Zaa (Gly or Ala) have small, neutral side chains.
  Location: Cell membrane; Multi-pass membrane protein
  Function: This protein specifically catalyzes the removal of signal peptides from prolipoproteins.
  Evidence for the pathway: by sequence model

Pathway: lipoprotein biosynthesis (signal peptide cleavage) (protein modification) in Lactococcus lactis subsp. lactis (strain IL1403) (Streptococcus lactis).
